# sorbitol-6-phosphate 2-dehydrogenase
EC 1.1.1.140
Class: Oxidoreductases > Acting on the CH-OH group of donors > With NAD+ or NADP+ as acceptor
Systematic name: D-sorbitol-6-phosphate:NAD+ 2-oxidoreductase
Also called: ketosephosphate reductase; ketosephosphate reductase; D-sorbitol 6-phosphate dehydrogenase; D-sorbitol-6-phosphate dehydrogenase; sorbitol-6-P-dehydrogenase; D-glucitol-6-phosphate dehydrogenase

[Reaction]
* D-sorbitol 6-phosphate + NAD+ = D-fructose 6-phosphate + NADH + H+

[Reactions in KEGG]
* Sorbitol 6-phosphate + NAD+ <=> beta-D-Fructose 6-phosphate + NADH + H+ (R05607)
* Sorbitol 6-phosphate + NAD+ <=> D-Fructose 6-phosphate + NADH + H+ (R07133)

[Substrates]
* D-sorbitol 6-phosphate; NAD+

[Products]
* D-fructose 6-phosphate; NADH; H+

[Pathways]
* Fructose and mannose metabolism (map00051)
* Metabolic pathways (map01100)

[Orthologs]
* sorbitol-6-phosphate 2-dehydrogenase (srlD, K00068): E. coli srlD

[History]
* EC 1.1.1.140 created 1972

[References]
* Du Toit PJ and Kotze JP. The isolation and characterization of sorbitol-6-phosphate dehydrogenase from Clostridium pasteurianum. Biochim Biophys Acta 206:333-42 (1970) PMID:4318899
* LISS M et al. D-Mannitol 1-phosphate dehydrogenase and D-sorbitol 6-phosphate dehydrogenase in Aerobacter aerogenes. J Biol Chem 237:1342-50 (1962) PMID:14465816
